LPCAT1: pathway-derived functional interactions
Reactome functional interaction network. Organism: Homo sapiens.

LPCAT1 is functionally linked, without direction, to [same complex, shared input] STARD10.